Vacuolar amino acid transporter 4 (AVT4, YNL101W, UniProt P50944)

Organism: Saccharomyces cerevisiae S288C
Location: Vacuole membrane; Multi-pass membrane protein
General function: Amino acid transport and metabolism
Specific function: Involved in amino acid efflux from the vacuole to the cytoplasm. Capable of transporting large neutral amino acids including tyrosine, glutamine, asparagine, isoleucine and leucine

Metabolites:
L-Glutamine; L-Isoleucine; L-Asparagine; L-Tyrosine; L-Leucine; hydron

References:
PMID 8701612, PMID 9169873, PMID 11274162, PMID 16847258, PMID 17287358, PMID 18407956